Organism: Homo sapiens
Source: PanglaoDB, cell type

Members (102):
ACE, ACP5, ADA2, ADGRE1, APOBEC3A, AR, CCL3, CCR2, CD14, CD163, CD33, CD36, CD40, CD44, CD48, CD68, CD7, CD86, CEBPB, CFP, CLEC12A, CLEC7A, CMKLR1, CSF1R, CSF3R, CSTA, CX3CR1, CXCL10, CXCR4, DYSF, FCGR1A, FCGR2B, FCGR3A, FCGR3B, FCN1, FGL2, FN1, FUT4, GBP1, GHSR, HCK, HLA-DRA, ICAM1, IDO1, IFI30, IFIT1, IFIT3, IFITM3, IL1B, IL1RN
IRF7, ITGAL, ITGAM, ITGAX, LST1, LTA4H, LY6E, LYN, LYST, LYZ, MEFV, MGMT, MNDA, MRC1, MS4A6A, MS4A7, MX1, NAAA, NFKBIZ, OAS1, P0CW02, P0CW03, P35461, PADI4, PECAM1, PILRA, PLAU, PLSCR1, PRTN3, PSAP, PTPRC, PYCARD, RGS1, RGS2, RHOC, S100A12, S100A4, S100A8, S100A9, SELE, SELL, SERPINA1, SPI1, SPN, TET2, TLR4, TNF, TNFRSF14, TNFSF10, TYMP
VCAN, ZFP36L2

Category: Monocytes